HECW1
Organism: Homo sapiens
Identifier: Q76N89
Protein name: E3 ubiquitin-protein ligase HECW1

Regulation collected from pathway and interaction resources:
BIRC6+RPS27A complex activates HECW1 [SIGNOR; PMID 34199813]
BIRC6+UBA52 complex activates HECW1 [SIGNOR; PMID 34199813]
BIRC6+UBB complex activates HECW1 [SIGNOR; PMID 34199813]
BIRC6+UBC complex activates HECW1 [SIGNOR; PMID 34199813]
RPS27A+UBE2A complex activates HECW1 [SIGNOR; PMID 34199813]
RPS27A+UBE2B complex activates HECW1 [SIGNOR; PMID 34199813]
RPS27A+UBE2C complex activates HECW1 [SIGNOR; PMID 34199813]
RPS27A+UBE2D1 complex activates HECW1 [SIGNOR; PMID 34199813]
RPS27A+UBE2D2 complex activates HECW1 [SIGNOR; PMID 34199813]
RPS27A+UBE2D3 complex activates HECW1 [SIGNOR; PMID 34199813]
RPS27A+UBE2D4 complex activates HECW1 [SIGNOR; PMID 34199813]
RPS27A+UBE2E1 complex activates HECW1 [SIGNOR; PMID 34199813]
RPS27A+UBE2E2 complex activates HECW1 [SIGNOR; PMID 34199813]
RPS27A+UBE2E3 complex activates HECW1 [SIGNOR; PMID 34199813]
RPS27A+UBE2G1 complex activates HECW1 [SIGNOR; PMID 34199813]
RPS27A+UBE2G2 complex activates HECW1 [SIGNOR; PMID 34199813]
RPS27A+UBE2H complex activates HECW1 [SIGNOR; PMID 34199813]
RPS27A+UBE2I complex activates HECW1 [SIGNOR; PMID 34199813]
RPS27A+UBE2J1 complex activates HECW1 [SIGNOR; PMID 34199813]
RPS27A+UBE2J2 complex activates HECW1 [SIGNOR; PMID 34199813]
RPS27A+UBE2K complex activates HECW1 [SIGNOR; PMID 34199813]
RPS27A+UBE2L3 complex activates HECW1 [SIGNOR; PMID 34199813]
RPS27A+UBE2L5 complex activates HECW1 [SIGNOR; PMID 34199813]
RPS27A+UBE2L6 complex activates HECW1 [SIGNOR; PMID 34199813]
RPS27A+UBE2M complex activates HECW1 [SIGNOR; PMID 34199813]
RPS27A+UBE2N complex activates HECW1 [SIGNOR; PMID 34199813]
RPS27A+UBE2NL complex activates HECW1 [SIGNOR; PMID 34199813]
RPS27A+UBE2Q1 complex activates HECW1 [SIGNOR; PMID 34199813]
RPS27A+UBE2Q2 complex activates HECW1 [SIGNOR; PMID 34199813]
RPS27A+UBE2R2 complex activates HECW1 [SIGNOR; PMID 34199813]
RPS27A+UBE2S complex activates HECW1 [SIGNOR; PMID 34199813]
RPS27A+UBE2T complex activates HECW1 [SIGNOR; PMID 34199813]
RPS27A+UBE2U complex activates HECW1 [SIGNOR; PMID 34199813]
RPS27A+UBE2V1 complex activates HECW1 [SIGNOR; PMID 34199813]
RPS27A+UBE2V2 complex activates HECW1 [SIGNOR; PMID 34199813]
RPS27A+UBE2W complex activates HECW1 [SIGNOR; PMID 34199813]
RPS27A+UBE2Z complex activates HECW1 [SIGNOR; PMID 34199813]
UBA52+UBE2A complex activates HECW1 [SIGNOR; PMID 34199813]
UBA52+UBE2B complex activates HECW1 [SIGNOR; PMID 34199813]
UBA52+UBE2C complex activates HECW1 [SIGNOR; PMID 34199813]
UBA52+UBE2D1 complex activates HECW1 [SIGNOR; PMID 34199813]
UBA52+UBE2D2 complex activates HECW1 [SIGNOR; PMID 34199813]
UBA52+UBE2D3 complex activates HECW1 [SIGNOR; PMID 34199813]
UBA52+UBE2D4 complex activates HECW1 [SIGNOR; PMID 34199813]
UBA52+UBE2E1 complex activates HECW1 [SIGNOR; PMID 34199813]
UBA52+UBE2E2 complex activates HECW1 [SIGNOR; PMID 34199813]
UBA52+UBE2E3 complex activates HECW1 [SIGNOR; PMID 34199813]
UBA52+UBE2G1 complex activates HECW1 [SIGNOR; PMID 34199813]
UBA52+UBE2G2 complex activates HECW1 [SIGNOR; PMID 34199813]
UBA52+UBE2H complex activates HECW1 [SIGNOR; PMID 34199813]
UBA52+UBE2I complex activates HECW1 [SIGNOR; PMID 34199813]
UBA52+UBE2J1 complex activates HECW1 [SIGNOR; PMID 34199813]
UBA52+UBE2J2 complex activates HECW1 [SIGNOR; PMID 34199813]
UBA52+UBE2K complex activates HECW1 [SIGNOR; PMID 34199813]
UBA52+UBE2L3 complex activates HECW1 [SIGNOR; PMID 34199813]
UBA52+UBE2L5 complex activates HECW1 [SIGNOR; PMID 34199813]
UBA52+UBE2L6 complex activates HECW1 [SIGNOR; PMID 34199813]
UBA52+UBE2M complex activates HECW1 [SIGNOR; PMID 34199813]
UBA52+UBE2N complex activates HECW1 [SIGNOR; PMID 34199813]
UBA52+UBE2NL complex activates HECW1 [SIGNOR; PMID 34199813]
UBA52+UBE2Q1 complex activates HECW1 [SIGNOR; PMID 34199813]
UBA52+UBE2Q2 complex activates HECW1 [SIGNOR; PMID 34199813]
UBA52+UBE2R2 complex activates HECW1 [SIGNOR; PMID 34199813]
UBA52+UBE2S complex activates HECW1 [SIGNOR; PMID 34199813]
UBA52+UBE2T complex activates HECW1 [SIGNOR; PMID 34199813]
UBA52+UBE2U complex activates HECW1 [SIGNOR; PMID 34199813]
UBA52+UBE2V1 complex activates HECW1 [SIGNOR; PMID 34199813]
UBA52+UBE2V2 complex activates HECW1 [SIGNOR; PMID 34199813]
UBA52+UBE2W complex activates HECW1 [SIGNOR; PMID 34199813]
UBA52+UBE2Z complex activates HECW1 [SIGNOR; PMID 34199813]
UBB+UBE2A complex activates HECW1 [SIGNOR; PMID 34199813]
UBB+UBE2B complex activates HECW1 [SIGNOR; PMID 34199813]
UBB+UBE2C complex activates HECW1 [SIGNOR; PMID 34199813]
UBB+UBE2D1 complex activates HECW1 [SIGNOR; PMID 34199813]
UBB+UBE2D2 complex activates HECW1 [SIGNOR; PMID 34199813]
UBB+UBE2D3 complex activates HECW1 [SIGNOR; PMID 34199813]
UBB+UBE2D4 complex activates HECW1 [SIGNOR; PMID 34199813]
UBB+UBE2E1 complex activates HECW1 [SIGNOR; PMID 34199813]
UBB+UBE2E2 complex activates HECW1 [SIGNOR; PMID 34199813]
UBB+UBE2E3 complex activates HECW1 [SIGNOR; PMID 34199813]
UBB+UBE2G1 complex activates HECW1 [SIGNOR; PMID 34199813]
UBB+UBE2G2 complex activates HECW1 [SIGNOR; PMID 34199813]
UBB+UBE2H complex activates HECW1 [SIGNOR; PMID 34199813]
UBB+UBE2I complex activates HECW1 [SIGNOR; PMID 34199813]
UBB+UBE2J1 complex activates HECW1 [SIGNOR; PMID 34199813]
UBB+UBE2J2 complex activates HECW1 [SIGNOR; PMID 34199813]
UBB+UBE2K complex activates HECW1 [SIGNOR; PMID 34199813]
UBB+UBE2L3 complex activates HECW1 [SIGNOR; PMID 34199813]
UBB+UBE2L5 complex activates HECW1 [SIGNOR; PMID 34199813]
UBB+UBE2L6 complex activates HECW1 [SIGNOR; PMID 34199813]
UBB+UBE2M complex activates HECW1 [SIGNOR; PMID 34199813]
UBB+UBE2N complex activates HECW1 [SIGNOR; PMID 34199813]
UBB+UBE2NL complex activates HECW1 [SIGNOR; PMID 34199813]
UBB+UBE2Q1 complex activates HECW1 [SIGNOR; PMID 34199813]
UBB+UBE2Q2 complex activates HECW1 [SIGNOR; PMID 34199813]
UBB+UBE2R2 complex activates HECW1 [SIGNOR; PMID 34199813]
UBB+UBE2S complex activates HECW1 [SIGNOR; PMID 34199813]
UBB+UBE2T complex activates HECW1 [SIGNOR; PMID 34199813]
UBB+UBE2U complex activates HECW1 [SIGNOR; PMID 34199813]
UBB+UBE2V1 complex activates HECW1 [SIGNOR; PMID 34199813]
UBB+UBE2V2 complex activates HECW1 [SIGNOR; PMID 34199813]
UBB+UBE2W complex activates HECW1 [SIGNOR; PMID 34199813]
UBB+UBE2Z complex activates HECW1 [SIGNOR; PMID 34199813]
UBC+UBE2A complex activates HECW1 [SIGNOR; PMID 34199813]
UBC+UBE2B complex activates HECW1 [SIGNOR; PMID 34199813]
UBC+UBE2C complex activates HECW1 [SIGNOR; PMID 34199813]
UBC+UBE2D1 complex activates HECW1 [SIGNOR; PMID 34199813]
UBC+UBE2D2 complex activates HECW1 [SIGNOR; PMID 34199813]
UBC+UBE2D3 complex activates HECW1 [SIGNOR; PMID 34199813]
UBC+UBE2D4 complex activates HECW1 [SIGNOR; PMID 34199813]
UBC+UBE2E1 complex activates HECW1 [SIGNOR; PMID 34199813]
UBC+UBE2E2 complex activates HECW1 [SIGNOR; PMID 34199813]
UBC+UBE2E3 complex activates HECW1 [SIGNOR; PMID 34199813]
UBC+UBE2G1 complex activates HECW1 [SIGNOR; PMID 34199813]
UBC+UBE2G2 complex activates HECW1 [SIGNOR; PMID 34199813]
UBC+UBE2H complex activates HECW1 [SIGNOR; PMID 34199813]
UBC+UBE2I complex activates HECW1 [SIGNOR; PMID 34199813]
UBC+UBE2J1 complex activates HECW1 [SIGNOR; PMID 34199813]
UBC+UBE2J2 complex activates HECW1 [SIGNOR; PMID 34199813]
UBC+UBE2K complex activates HECW1 [SIGNOR; PMID 34199813]
UBC+UBE2L3 complex activates HECW1 [SIGNOR; PMID 34199813]
UBC+UBE2L5 complex activates HECW1 [SIGNOR; PMID 34199813]
UBC+UBE2L6 complex activates HECW1 [SIGNOR; PMID 34199813]
UBC+UBE2M complex activates HECW1 [SIGNOR; PMID 34199813]
UBC+UBE2N complex activates HECW1 [SIGNOR; PMID 34199813]
UBC+UBE2NL complex activates HECW1 [SIGNOR; PMID 34199813]
UBC+UBE2Q1 complex activates HECW1 [SIGNOR; PMID 34199813]
UBC+UBE2Q2 complex activates HECW1 [SIGNOR; PMID 34199813]
UBC+UBE2R2 complex activates HECW1 [SIGNOR; PMID 34199813]
UBC+UBE2S complex activates HECW1 [SIGNOR; PMID 34199813]
UBC+UBE2T complex activates HECW1 [SIGNOR; PMID 34199813]
UBC+UBE2U complex activates HECW1 [SIGNOR; PMID 34199813]
UBC+UBE2V1 complex activates HECW1 [SIGNOR; PMID 34199813]
UBC+UBE2V2 complex activates HECW1 [SIGNOR; PMID 34199813]
UBC+UBE2W complex activates HECW1 [SIGNOR; PMID 34199813]
UBC+UBE2Z complex activates HECW1 [SIGNOR; PMID 34199813]
AR (Androgen receptor) regulates transcription of HECW1 [HTRIdb; PMID 20610535]
FOXP3 (Forkhead box protein P3) regulates transcription of HECW1 [HTRIdb; PMID 20554955]
HIF1A (Hypoxia-inducible factor 1-alpha) regulates transcription of HECW1 [HTRIdb, JASPAR, ReMap, DoRothEA confidence C; PMID 19828020]
Binding partners, no direction known: GFI1B [HPRD, SPIKE; PMID 16713569]; SSR4 [HPRD, SPIKE; PMID 14684739, 16713569]; USP7 [HPRD, SPIKE; PMID 16713569]

Intercellular roles and location: intracellular